Regulation of gene expression in early pancreatic precursor cells
Signed pathway graph from Reactome. Organism: Homo sapiens.
Genes (6): FGF10, NKX6-1, ONECUT1, ONECUT3, PDX1, PTF1A

FGF10 activates transcription of (+) PDX1; PTF1A
ONECUT1 activates transcription of (+) ONECUT3; PDX1
PDX1 activates transcription of (+) NKX6-1